Organism: Mus musculus
Source: CORUM
Purification: coimmunoprecipitation
Reference: PMID 10788439

Subunits (2):
- Junb (jun B proto-oncogene, AP-1 transcription factor subunit): Transcription factor jun-B 
- Sumo1 (small ubiquitin-like modifier 1): Small ubiquitin-related modifier 1

Complex: Junb-Sumo1 complex
Functions: regulation of RNA biosynthetic process; regulation of transcription, DNA-templated
